Protein: VPS9
Species: Saccharomyces cerevisiae S288C
Database: Gene Ontology annotations (SGD)
Regulator gene: S000004563, guanine nucleotide exchange factor VPS9

Targets (3):
- VPS21 (S000005615), Rab family GTPase VPS21: target of guanyl-nucleotide exchange factor activity, direct assay, PMID 10329739; target of guanyl-nucleotide exchange factor activity, direct assay, PMID 23612966
- YPT52 (S000001722), Rab family GTPase YPT52: target of guanyl-nucleotide exchange factor activity, direct assay, PMID 23612966
- YPT53 (S000005037), Rab family GTPase YPT53: target of guanyl-nucleotide exchange factor activity, direct assay, PMID 23612966
